Pathway figure: Potential working model for the suppression of Asperolide A in bone metastatic breast cancer
Paper: Asperolide A prevents bone metastatic breast cancer via the PI3K/AKT/mTOR/c‐Fos/NFATc1 signaling pathway. Wenli Jiang, et al. Cancer Med. 2020 Nov;9(21):8173-8185. PMC7643645, F6
Text mining of the figure suggests these Homo sapiens genes: MTOR, NFATC1, CTSK
Text mining of the figure suggests these Mus musculus genes: Mtor, Nfatc1, Ctsk

Caption: A potential working model for the suppression of Asperolide A in bone metastatic breast cancer
